Organism: Xanthomonas campestris pv. campestris (strain B100)

Sub-pathway: 5-aminolevulinate from L-glutamyl-tRNA(Glu)
Step 1 of 2: Glutamyl-tRNA reductase, gene hemA (xcc-b100_3481), UniProt B0RUA4, EC 1.2.1.70
  (S)-4-amino-5-oxopentanoate + tRNA(Glu) + NADP(+) = L-glutamyl-tRNA(Glu) + NADPH + H(+) [RHEA:12344]
  Evidence for the pathway: by sequence model
Step 2 of 2: Glutamate-1-semialdehyde 2,1-aminomutase, gene hemL (xcc-b100_0912), UniProt B0RP74, EC 5.4.3.8
  (S)-4-amino-5-oxopentanoate = 5-aminolevulinate [RHEA:14265]
  Cofactors: pyridoxal 5'-phosphate
  Location: Cytoplasm
  Evidence for the pathway: by sequence model

Sub-pathway: coproporphyrinogen-III from 5-aminolevulinate
Step 2 of 4: Porphobilinogen deaminase, gene hemC (xcc-b100_0685), UniProt B0RNI9, EC 2.5.1.61
  4 porphobilinogen + H2O = hydroxymethylbilane + 4 NH4(+) [RHEA:13185]
  Cofactors: dipyrromethane
  Evidence for the pathway: by sequence model
Step 4 of 4: Uroporphyrinogen decarboxylase, gene hemE (xcc-b100_1312), UniProt B0RQC7, EC 4.1.1.37
  uroporphyrinogen III + 4 H(+) = coproporphyrinogen III + 4 CO2 [RHEA:19865]
  Location: Cytoplasm
  Function: Catalyzes the decarboxylation of four acetate groups of uroporphyrinogen-III to yield coproporphyrinogen-III.
  Evidence for the pathway: by sequence model

Sub-pathway: protoporphyrinogen-IX from coproporphyrinogen-III (O2 route)
Step 1 of 1: Oxygen-dependent coproporphyrinogen-III oxidase, gene hemF (xcc-b100_4212), UniProt B0RYP5, EC 1.3.3.3
  coproporphyrinogen III + O2 + 2 H(+) = protoporphyrinogen IX + 2 CO2 + 2 H2O [RHEA:18257]
  Cofactors: a divalent metal cation
  Location: Cytoplasm
  Evidence for the pathway: by sequence model

Pathway: protoporphyrin-IX biosynthesis (porphyrin-containing compound metabolism) in Xanthomonas campestris pv. campestris (strain B100).
